Organism: Streptococcus agalactiae serotype III (strain NEM316)

Sub-pathway: L-seryl-tRNA(Sec) from L-serine and tRNA(Sec)
Step 1 of 1: Serine--tRNA ligase, gene serS (gbs0343), UniProt P67565, EC 6.1.1.11
  tRNA(Ser) + L-serine + ATP = L-seryl-tRNA(Ser) + AMP + diphosphate + H(+) [RHEA:12292]
  tRNA(Sec) + L-serine + ATP = L-seryl-tRNA(Sec) + AMP + diphosphate + H(+) [RHEA:42580]
  Location: Cytoplasm
  Function: Catalyzes the attachment of serine to tRNA(Ser). Is also able to aminoacylate tRNA(Sec) with serine, to form the misacylated tRNA L-seryl-tRNA(Sec), which will be further converted into selenocysteinyl-tRNA(Sec).
  Evidence for the pathway: by sequence model

Pathway: selenocysteinyl-tRNA(Sec) biosynthesis (aminoacyl-trna biosynthesis) in Streptococcus agalactiae serotype III (strain NEM316).
